Organism: Mus musculus
Source: CORUM 5.0

Subunits:
1. Nkx3-2
2. Smad1

Complex: Nkx3.2-SMAD1 complex